Caption: (A) Purine biosynthesis pathway. (B) IMPDH monomer (6u9o) has a catalytic domain (green) that binds IMP (gold) and NAD+ (salmon) in the active site, and a regulatory domain (pink) with three allosteric nucleotide binding sites that bind GTP (dark blue) and ATP (light blue). The monomer is shown in the GTP-bound inhibited state. (C) In solution IMPDH is a tetramer, binding of ATP (sites 1 and 2) or GTP (sites 2 and 3) promotes octamer assembly. In the presence of ATP, octamers are extended and when GTP is bound in site 3, octamers are compressed (D) IMPDH octamers can assemble into filaments of stacked octamers. Figure adapted from [].
Paper: IMPDH dysregulation in disease: a mini review. Anika L. Burrell, et al. Biochem Soc Trans. 2022 Feb 28;50(1):71-82. PMC9022972, F1
Pathway figure: IMPDH structure and function
